Text mining of the figure suggests these Homo sapiens genes: ATP5PO, WDTC1

Caption: Laboratory evolution under a defined selective pressure has identified a few cases in which a new metabolic function arose. Three of these examples include the ability that E. coli gained to (a) transport citrate after 33,000 generations, (b) metabolize L-1,2-propanediol and ethylene glycol, and (c) synthesize glutathione when a key enzyme in its synthesis was deleted.
Paper: Metabolic pathway evolution and cellular objectives. Hojung Nam, et al. Curr Opin Biotechnol. ;22(4):595-600. PMC3173765, F2
Pathway figure: Metabolic pathway evolution and cellular objectives
